Pathway figure: RNA sequencing analysis reveals apoptosis induction by hydrogen treatment in endometrial cancer via TNF and NFKB pathways
Paper: RNA sequencing analysis reveals apoptosis induction by hydrogen treatment in endometrial cancer via TNF and NF-κB pathways. Ye Yang, et al. Transl Cancer Res. 2020 May;9(5):3468-3482. PMC8798105, F8
Automatic matches of the figure's words to Homo sapiens gene names (unchecked): IRF6, NFKB1, TNFRSF1A, TNF, CD40, ARHGEF7, ASCC1, H3P40, RELA, SYT1, GORASP1, WNK1, IL1B

Caption: A proposed model depicting the potential mechanisms of hydrogen-mediated cell apoptosis via a positive feedback regulation of TNF/NF-κB inflammasome pathway. TLRs induces the activation of NF-κB pathway, and promotes the expression levels of inflammatory genes such as TNF-α and IL-1β. Hydrogen penetrates across biomembranes and diffuses into the cytosol, mitochondria and nucleus, leading to the increased expression levels of TNF-α, NF-κB and IL-1β, and eventually triggers cell apoptosis. TLR, toll-like receptor; LPS, lipopolysaccharides; TNFR, tumor necrosis factor receptor.
